a 3'-end uridylyl-uridine-RNA = a 3'-end 2',3'-cyclophospho-uridine-RNA + uridine
Rhea reaction RHEA:46052

Left side:
- a 3'-end uridylyl-uridine-RNA: GENERIC:17384; reactive part 3'-terminal pUpU residue (CHEBI:85643)
Right side:
- a 3'-end 2',3'-cyclophospho-uridine-RNA: GENERIC:17385; reactive part 3'-terminal uridine 2',3'-cyclic phosphate residue (CHEBI:85644)
- uridine: CHEBI:16704; formula C9H12N2O6, charge 0; SMILES O=c1ccn([C@@H]2O[C@H](CO)[C@@H](O)[C@H]2O)c(=O)[nH]1
Reaction SMILES (left to right): *P(=O)([O-])OC[C@H]1O[C@@H](N2C=CC(=O)NC2=O)[C@H](O)[C@@H]1OP(=O)([O-])OC[C@H]1O[C@@H](N2C=CC(=O)NC2=O)[C@H](O)[C@@H]1O>>*P(=O)([O-])OC[C@H]1O[C@@H](N2C=CC(=O)NC2=O)[C@@H]2OP(=O)([O-])O[C@@H]21.O=C1C=CN([C@@H]2O[C@H](CO)[C@@H](O)[C@H]2O)C(=O)N1
Status: approved, chemically balanced.
Gene Ontology function: GO:1990838 poly(U)-specific exoribonuclease activity, producing 3' uridine cyclic phosphate ends

Enzymes curated in Swiss-Prot (10 proteins, 10 organisms):
- Homo sapiens (Human): USB1, U6 snRNA phosphodiesterase 1 (Q9BQ65; physiological direction left-to-right; experimental; PMID:23022480, PMID:23190533, PMID:28887445, PMID:31832688, PMID:22899009)
- Saccharomyces cerevisiae (strain ATCC 204508 / S288c) (Baker's yeast): USB1, U6 snRNA phosphodiesterase 1 (Q12208; physiological direction left-to-right; experimental; PMID:28887445)
- Schizosaccharomyces pombe (strain 972 / ATCC 24843) (Fission yeast): usb1, U6 snRNA phosphodiesterase 1 (O13915; physiological direction left-to-right; experimental; PMID:26213367)
- Bos taurus (Bovine): USB1, U6 snRNA phosphodiesterase 1 (Q0II50; physiological direction left-to-right; by similarity)
- Danio rerio (Zebrafish) (Brachydanio rerio): usb1, U6 snRNA phosphodiesterase 1 (Q6DEF6; physiological direction left-to-right; by similarity)
- Dictyostelium discoideum (Social amoeba): DDB_G0279967, U6 snRNA phosphodiesterase 1 (Q54W16; physiological direction left-to-right; by similarity)
- Drosophila melanogaster (Fruit fly): CG16790, U6 snRNA phosphodiesterase 1 (Q9VHB3; physiological direction left-to-right; by similarity)
- Mus musculus (Mouse): Usb1, U6 snRNA phosphodiesterase 1 (Q91W78; physiological direction left-to-right; by similarity)
- Rattus norvegicus (Rat): Usb1, U6 snRNA phosphodiesterase 1 (Q5I0I5; physiological direction left-to-right; by similarity)
- Xenopus laevis (African clawed frog): usb1, U6 snRNA phosphodiesterase 1 (Q7ZYI9; physiological direction left-to-right; by similarity)

Literature: PMID:23190533, PMID:28887445, PMID:23022480, PMID:26213367, PMID:22899009
